Possible Homo sapiens genes, matched automatically to the figure's text: MYC, CDC45, MCM3, MCM5, MCM4, MCM7, MCM6, MCM2, POLE, CDT1, CDC6, CDK2, PCNA, WRN, CCND2, CDK6, CDK4

Caption: MYC’s role in (A) replication and (B,C) replication stress. (A) The origin recognition complex (ORC) binds to the replication origin site and recruits the DNA replication factor Cdt1 (CDT1) and the cell division control protein 6 homolog (CDC6), which aid in the loading of the DNA replication licensing factor (MCM2-7) helicases to form the pre-replicative complex (pre-RC). The pre-RC is phosphorylated by CDK2 and protein DBF4 homolog A/B (DBF4/DRF1)-dependent cell division cycle 7-related protein kinase (CDC7), permitting recruitment of cell division control protein 45 homolog (CDC45) and the DNA replication complex GINS. During origin licensing, MYC physically interacts with pre-RC components such as ORC, CDC6, CDT1, and MCMs. MYC also promotes ORI activation by boosting CDC45 chromatin binding, a replication factor required for DNA replication initiation. (B) When the pRB-E2F pathway is disrupted, MYC protein can alleviate replication stress by enhancing nucleotide biosynthesis pathways, increasing the purine and pyrimidine pool, and relieving replication stress caused by high DNA synthesis rates. MYC proteins also directly enhance the expression of specific replication proteins, including the WRN helicase, which resolves odd replication intermediates, and the MRN nuclease. (C) Activation of MYC causes DNA damage and genomic instability by impairing DNA replication dynamics, causing collisions between replication and transcription machinery. The MYC-induced replication stress indirectly activates the cyclin E/CDK2 complex by inducing CCND2 gene expression, inactivating the CDK inhibitor P27KIP1, or stimulating E2F–mediated gene expression. Created with BioRender.com (accessed on 1 February 2022).
Paper: Cyclin-Dependent Kinase Synthetic Lethality Partners in DNA Damage Response. Mateusz Kciuk, et al. Int J Mol Sci. 2022 Apr;23(7):3555. PMC8998982, F1
Pathway figure: Cyclin-Dependent Kinase Synthetic Lethality Partners in DNA Damage Response
